Alanine and Aspartate Metabolism in an unnamed organism
Subsystem of  (BioModels MODEL2408040001), a genome-scale metabolic model of an unnamed organism. It holds 8 reactions and 11 genes.

- H2O + NAD+ + L-Alanine → H+ + NADH + Ammonium + Pyruvate in the cytoplasm. L-alanine dehydrogenase (EC 4.3.1.17), encoded by SCO1773.
- L-Alanine + 2-Oxoglutarate ⇌ Pyruvate + L-Glutamate in the cytoplasm. L-alanine transaminase (EC 2.6.1.2), encoded by SCO4984 or SCO6222.
- 2-Oxoglutarate + beta-Alanine ⇌ L-Glutamate + Malonate semialdehyde in the cytoplasm. 3-Aminopropanoate:2-oxoglutarate aminotransferase (EC 2.6.1.19), encoded by SCO5676 or SCO7034 or SCO3622.
- 2-Oxoglutarate + L-Aspartate ⇌ L-Glutamate + Oxaloacetate in the cytoplasm. aspartate transaminase (EC 2.6.1.1), encoded by SCO4645 or SCO3658.
- L-Alanine ⇌ D-Alanine in the cytoplasm. alanine racemase (EC 5.1.1.1), encoded by SCO4745.
- H2O + L-Asparagine → Ammonium + L-Aspartate in the cytoplasm. L-asparaginase (EC 3.5.1.1), no gene assigned.
- H2O + L-Aspartate + ATP + L-Glutamine → H+ + L-Glutamate + L-Asparagine + AMP + Diphosphate in the cytoplasm. asparagine synthase (glutamine-hydrolysing) (EC 6.3.5.4), encoded by SCO0386.
- H2O + O2 + L-Aspartate → Ammonium + Hydrogen peroxide + Oxaloacetate in the cytoplasm. L-aspartate oxidase (EC 1.4.3.16), encoded by SCO3382.

Genes: SCO1773, SCO4745, SCO4984, SCO6222, SCO5676, SCO7034, SCO3622, SCO0386, SCO3382, SCO4645, SCO3658